Thiamine metabolism in Acinetobacter baumannii AYE
Subsystem of iCN718, a genome-scale metabolic model of Acinetobacter baumannii AYE. It holds 9 reactions and 8 genes.

1. Thiaminase, EC 3.5.99.2
   H2O + Thiamin ⇌ 4-Amino-5-hydroxymethyl-2-methylpyrimidine + 4-Methyl-5-(2-hydroxyethyl)-thiazole + H+  (cytosol)
   Genes: ABAYE_RS01520
   MetaNetX MNXR138876

2. Hydroxymethylpyrimidine kinase (ATP), EC 2.7.1.49
   4-Amino-5-hydroxymethyl-2-methylpyrimidine + ATP C10H12N5O13P3 → 4-Amino-2-methyl-5-phosphomethylpyrimidine + ADP C10H12N5O10P2 + H+  (cytosol)
   Genes: ABAYE_RS14900
   MetaNetX MNXR143164

3. Phosphomethylpyrimidine kinase, EC 2.7.4.7
   4-Amino-2-methyl-5-phosphomethylpyrimidine + ATP C10H12N5O13P3 → 2-Methyl-4-amino-5-hydroxymethylpyrimidine diphosphate + ADP C10H12N5O10P2  (cytosol)
   Genes: ABAYE_RS14900
   MetaNetX MNXR143305

4. Thiamine-phosphate diphosphorylase, EC 2.5.1.3
   2-Methyl-4-amino-5-hydroxymethylpyrimidine diphosphate + 4-Methyl-5-(2-phosphoethyl)-thiazole + H+ → Diphosphate + Thiamin monophosphate  (cytosol)
   Genes: ABAYE_RS05515
   Rhea 22328, 22329; KEGG R03223; MetaNetX MNXR104908

5. Thiamine-phosphate kinase, EC 2.7.4.16
   ATP C10H12N5O13P3 + Thiamin monophosphate → ADP C10H12N5O10P2 + Thiamine diphosphate  (cytosol)
   Genes: ABAYE_RS01005
   Rhea 15913, 15916; KEGG R00617; MetaNetX MNXR104907

6. Thiamin pyrophosphatase, EC 3.6.1.-, 3.6.1.15
   H2O + Thiamine diphosphate ⇌ H+ + Phosphate + Thiamin monophosphate  (cytosol)
   Genes: ABAYE_RS16400
   Rhea 27998, 28000; KEGG R00615; MetaNetX MNXR104756

7. Hydroxyethylthiazole kinase, EC 2.7.1.50
   4-Methyl-5-(2-hydroxyethyl)-thiazole + ATP C10H12N5O13P3 ⇌ 4-Methyl-5-(2-phosphoethyl)-thiazole + ADP C10H12N5O10P2 + H+  (cytosol)
   Genes: ABAYE_RS07715
   Rhea 24213, 24215; KEGG R04448; MetaNetX MNXR100611

8. TBT
   5-amino-1-(5-phospho-D-ribosyl)imidazole → 4-Amino-5-hydroxymethyl-2-methylpyrimidine  (cytosol)
   Genes: ABAYE_RS17505

9. DAAO
   Glycine ⇌ Iminoglycine  (cytosol)
   Genes: ABAYE_RS14485